Presumed neuroanatomical mechanism of the arousal effects of Ca2+ in the dorsal raphe nucleus (DRN)
Ca2+ in the dorsal raphe nucleus promotes wakefulness via endogenous sleep-wake regulating pathway in the rats. Su-Ying Cui, et al. Mol Brain. 2016;9:71. PMC4960696, F4

The presumed neuroanatomical mechanism of the arousal effects of Ca2+ in the dorsal raphe nucleus (DRN). Microinjection of CaCl2 in the DRN promotes wakefulness and suppresses sleep. By activating protein kinase C (PKC) or calmodulin-dependent kinase II (CaMKII) mediated signal transduction, the intra-DRN application of Ca2+ might potentiate serotonin (5-HT) synthesis, which up-regulates serotonergic functions in endogenous sleep-wake regulating pathway, causing decreased GABAergic neurons activity in the ventrolateral preoptic nucleus (VLPO), increased orexinergic neurons activity in the perifornical nucleus (Pef) and increased noradrenergic neurons activity in the locus coeruleus (LC)

Possible Homo sapiens genes, matched automatically to the figure's text: PRKCG, CAMK2B, PRKCB, PRKCI, PRKCQ, PRKCE, PRKCZ, PRKD3, PRKCD, PRKCA, PRKCH
